Coenzyme F420 biosynthesis in Roseiflexus castenholzii (strain DSM 13941 / HLO8)

Class: Cofactor biosynthesis

Member: Phosphoenolpyruvate guanylyltransferase, gene fbiD (Rcas_3980), UniProt A7NR17, EC 2.7.7.105
  phosphoenolpyruvate + GTP + H(+) = enolpyruvoyl-2-diphospho-5'-guanosine + diphosphate [RHEA:30519]
  Evidence for the pathway: by sequence model
